Molecular targets of and mechanisms of resistance to major antimalarial drugs
Antimalarial drug resistance: linking Plasmodium falciparum parasite biology to the clinic. Benjamin Blasco, et al. Nat Med. 2017 Aug 4;23(8):917-928. PMC5747363, Figure 2

Molecular targets of and mechanisms of resistance to major antimalarial drugs. Frequently targeted biological pathways include heme detoxification in the digestive vacuole, folate and pyrimidine biosynthesis in the cytosol, and electron transport in the mitochondrion. The 4- aminoquinolines, including CQ and AQ, as well as PPQ, the Mannich base pyronaridine (PND), and to some degree the aryl-amino alcohol quinine (QN), are all thought to concentrate in the digestive vacuole, where they bind reactive heme and interfere with its detoxification through incorporation into chemically inert hemozoin. Ferrous (Fe2+) iron-heme—liberated after parasite protease-mediated degradation of imported host hemoglobin (Hb)—can cleave and thereby activate the endoperoxide bridge of ART derivatives (star symbol). Point mutations (pink circles) in the transporters PfCRT and PfMDR1 are important determinants of resistance to 4-aminoquinolines. Resistance to PPQ is associated with increased expression of the hemoglobinases plasmepsin 2 and 3 (PM2/PM3, in the digestive vacuole), and might in some instances involve mutant PfCRT. Copy-number changes in pfmdr1, as well as PfCRT and PfMDR1 sequence variants, also affect the parasite’s susceptibility to the aryl-amino alcohols quinine (QN), lumefantrine (LMF) and mefloquine (MFQ) and can modulate ART potency. Variant forms of K13, thought to localize at the ER and in vesicular structures, are the primary mediator of ring-stage parasite resistance to ART. Mutations in two key enzymes of the folate biosynthesis pathway, dihydropteroate synthetase (DHPS) and dihydrofolate reductase (DHFR), can confer resistance respectively to the antifolates sulfadoxine (SDX) and both pyrimethamine (PYR) and cycloguanil (CYC). Atovaquone (ATQ) inhibits mitochondrial electron transport, and a single point mutation in the cytochrome b subunit (CYTb) of the bc1 complex can confer resistance to this drug. The ETC is important in ABS parasites because of its role in providing electrons for the ubiquinone-dependent dihydroorotate dehydrogenase (DHODH), an enzyme essential for de novo pyrimidine biosynthesis. Antibiotics such as clindamycin (CLD) and doxycycline (DOX) inhibit protein translation inside the apicoplast. CLD resistance is mediated by a point mutation in the apicoplast-encoded 23S rRNA.

Text mining of the figure suggests these Homo sapiens genes: DHPS, DHFR, DHODH, MT-CYB
